MNXR94753: 2-Acyl-sn-glycero-3-phosphoethanolamine (n-C16:0) transporter via facilitated diffusion (periplasm)

Reaction: 2-hexadecanoyl-sn-glycero-3-phosphoethanolamine (MNXM34810) [side 1] = 2-hexadecanoyl-sn-glycero-3-phosphoethanolamine (MNXM34810) [side 2]
Mass and charge balanced. Transport between compartments.
Compounds:
- 2-hexadecanoyl-sn-glycero-3-phosphoethanolamine (MNXM34810; chebi:131743), C21H44NO7P, charge 0, SMILES CCCCCCCCCCCCCCCC(=O)O[C@H](CO)COP(=O)(O)OCCN

The same reaction in each source database:
- BiGG 2AGPE160tipp (2-Acyl-sn-glycero-3-phosphoethanolamine (n-C16:0) transporter via facilitated diffusion (periplasm)): 2-Acyl-sn-glycero-3-phosphoethanolamine (n-C16:0) [cytosol] = 2-Acyl-sn-glycero-3-phosphoethanolamine (n-C16:0) [periplasm]
- ModelSEED rxn07942 (2-Acyl-sn-glycero-3-phosphoethanolamine (n-C16:0) transporter via facilitated diffusion (periplasm); 2-Acyl-sn-glycero-3-phosphoethanolamine (n-C16:0) transporter via facilitated diffusion; 2AGPE160tipp): 2-Acyl-sn-glycero-3-phosphoethanolamine (n-C16:0) [outside] = 2-Acyl-sn-glycero-3-phosphoethanolamine (n-C16:0) [inside]
